probable chemotaxis transducer (wspA, PA3708)

Organism: Pseudomonas aeruginosa PAO1
Location: Outer Membrane Vesicle
General function: signal transduction, chemotaxis
Specific function: signal transducer activity